Alkaloid biosynthesis in Lupinus albus (White lupine) (Lupinus termis)

Class: Alkaloid biosynthesis

Member: Tetrahydroanabasine acetyltransferase, UniProt P0DO65, EC 2.3.1.-
  tetrahydroanabasine + acetyl-CoA => ammodendrine + CoA [RHEA:77475] PMID:37540741
  Function: Tetrahydroanabasine acetyltransferase involved in the accumulation of quinolizidine type antinutritional alkaloids (QAs) natural products (PubMed:37540741). QAs impart a bitter taste to plants, acting as repellents and toxicants for herbivores and predators, and possess a variety of pharmacological effects, including sedative, anticonvulsant, anti-inflammatory, antiviral, antitumor, antipyretic, anti-hepatitis B, antifibrotic, antiallergic, antidiarrheal, analgesic and antimicrobial activities (PubMed:37540741). Mediates the conversion of tetrahydroanabasine into ammodendrine (PubMed:37540741).
  Evidence for the pathway: experimental (PMID:37540741)
